Pathway: GMP biosynthesis
Organism: Haloarcula marismortui (strain ATCC 43049 / DSM 3752 / JCM 8966 / VKM B-1809) (Halobacterium marismortui)

Class: Purine metabolism

Sub-pathway: GMP from XMP (L-Gln route)
Step 1 of 1: GMP synthase [glutamine-hydrolyzing] subunit A, gene guaAA (rrnAC1694), UniProt Q5V1K0, EC 6.3.5.2
  XMP + L-glutamine + ATP + H2O = GMP + L-glutamate + AMP + diphosphate + 2 H(+) [RHEA:11680]
  Evidence for the pathway: by sequence model
Step 1 of 1: GMP synthase [glutamine-hydrolyzing] subunit B, gene guaAB (rrnAC3472), UniProt Q5UX56, EC 6.3.5.2
  XMP + L-glutamine + ATP + H2O = GMP + L-glutamate + AMP + diphosphate + 2 H(+) [RHEA:11680]
  Evidence for the pathway: by sequence model
